Organism: Mus musculus
Assembly: hetero-octamer

Components:
1. Kcnip1 (A-type potassium channel modulatory protein KCNIP1, UniProt Q9JJ57), 4 copies
2. Kcnd3 (A-type voltage-gated potassium channel KCND3, UniProt Q9Z0V1), 4 copies

Ligands: K+ (CHEBI:29103); Ca2+ (CHEBI:29108)
Evidence: biological system reconstruction evidence based on orthology evidence used in manual assertion (ECO:0005544)
References: PMID 23280838, PMID 17057713

Complex: Kv4.3-KChIP1 channel complex
Complex Portal accession: CPX-3262
Also called: Kcnd3-KChIP1 channel complex

Member of the transient outward (A-type), rapidly inactivating voltage-gated potassium channels, also called the D member of the Shal-related voltage-gated potassium channels. A transmembrane channel specific for potassium and sensitive to voltage changes in the cell's membrane potential, composed of alpha and beta subunits. Alpha subunit (Kv4.3), is a potassium voltage-gated channel subfamily D member 3 protein, encoded by the Kcnd3 gene. Beta subunit is an auxiliary, regulatory subunit, called Kv channel-interacting protein 1 (KChIP1) that modulates channels density, inactivation kinetics and rate of recovery from inactivation in a calcium-dependent manner. During action potentials, the channel plays a crucial role in returning the depolarized cell to a resting state (repolarisation phase). It contributes to the cardiac transient outward current I(TO) in the heart and the somatodendritic A-type current I(SA) in neurons.These currents operate at subthreshold membrane potentials to control the excitability of neurons and cardiac myocytes.

Properties: The Kv4.3-KChIP1 complex is composed of four (alpha) Kv4.3 and four (beta) KChIP1 subunits. The alpha subunit has six membrane spans flanked by intracellular N- and C-terminal domains. The N-terminus of Kv4.3 interacts with the cytosolic KChIP1 subunits. One KChIP1 molecule binds to two neighbouring Kv4.3 N-termini, with two contact interfaces being involved in the interaction. This is propagated four times, thereby stabilizing the tetramerization of Kv4.3 channels. The four alpha subunits create a central, membrane-spanning, ion-conducting pathway. The KChIP1 domain has four EF-hand-like domains and binds calcium ions.

Gene Ontology: regulation of heart contraction (GO:0008016); calcium ion binding (GO:0005509); muscle contraction (GO:0006936); potassium ion export across plasma membrane (GO:0097623); Kv4.3-KChIP1 channel complex (GO:0071196); A-type (transient outward) potassium channel activity (GO:0005250); potassium ion binding (GO:0030955); membrane repolarization (GO:0086009); synaptic transmission (GO:0007268)